MNXR145907: Phosphoadenylyl-sulfate reductase (glutaredoxin)

Reaction: adenosine 3',5'-bisphosphate + 2 H(+) + sulfite + Glutaredoxin (oxidized) = 3'-phosphoadenylyl sulfate + Glutaredoxin (reduced)
Mass and charge balanced.
Compounds:
- adenosine 3',5'-bisphosphate (MNXM1103458; chebi:58343), C10H11N5O10P2, charge -4, SMILES NC1=NC=NC2=C1N=CN2[C@@H]1O[C@H](COP(=O)([O-])[O-])[C@@H](OP(=O)([O-])[O-])[C@H]1O
- H(+) (MNXM1; mnx:PROTON), H, charge 1, SMILES [H+]
- sulfite (MNXM726339; chebi:17359), O3S, charge -2, SMILES O=S([O-])[O-]
- Glutaredoxin (oxidized) (MNXM729075; biggM:grxox), C6H7NO2S2*2, charge 0, SMILES [*]C(=O)C1CSSCC([*])C(=O)N1
- 3'-phosphoadenylyl sulfate (MNXM1104555; chebi:58339), C10H11N5O13P2S, charge -4, SMILES NC1=NC=NC2=C1N=CN2[C@@H]1O[C@H](COP(=O)([O-])OS(=O)(=O)[O-])[C@@H](OP(=O)([O-])[O-])[C@H]1O
- Glutaredoxin (reduced) (MNXM741333; biggM:grxrd), C6H9NO2S2*2, charge 0, SMILES [*]C(=O)C(CS)NC(=O)C([*])CS
EC numbers: 1.8.4.8 (phosphoadenylyl-sulfate reductase (thioredoxin))

The same reaction in each source database:
- BiGG PAPSR2 (Phosphoadenylyl-sulfate reductase (glutaredoxin)): Glutaredoxin (oxidized) + 2 H+ + Adenosine 3',5'-bisphosphate + Sulfite = Glutaredoxin (reduced) + 3'-Phosphoadenylyl sulfate
